FDFT1: pathway-derived functional interactions
Reactome functional interaction network. Organism: Homo sapiens.

- FDFT1 is acted on by [expression control] HNF4A, RAD21, SREBF1, SREBF2.